MNXR118217: reaction in the MetaNetX namespace

Reaction: dTDP-alpha-D-forosamine + 2',3',4'-O-methyl-rhamnosyl tetracyclic spinosyn pseudoaglycone = dTDP + 2 H(+) + spinosyn A
Mass and charge balanced.
Compounds:
- dTDP-alpha-D-forosamine (MNXM11460; chebi:90947), C18H30N3O12P2, charge -1, SMILES CC1=CN([C@H]2C[C@H](O)[C@@H](COP(=O)([O-])OP(=O)([O-])O[C@@H]3CC[C@H]([NH+](C)C)[C@@H](C)O3)O2)C(=O)NC1=O
- 2',3',4'-O-methyl-rhamnosyl tetracyclic spinosyn pseudoaglycone (MNXM97377; metacycM:CPD-14634), C33H50O9, charge 0, SMILES CC[C@H]1CCC[C@H](O)[C@@H](C)C(=O)C2=C[C@@H]3[C@@H](C=C[C@@H]4C[C@@H](O[C@@H]5O[C@@H](C)[C@H](OC)[C@@H](OC)[C@H]5OC)C[C@@H]34)[C@@H]2CC(=O)O1
- dTDP (MNXM152; chebi:58369), C10H13N2O11P2, charge -3, SMILES CC1=CN([C@H]2C[C@H](O)[C@@H](COP(=O)([O-])OP(=O)([O-])[O-])O2)C(=O)NC1=O
- H(+) (MNXM1; mnx:PROTON), H, charge 1, SMILES [H+]
- spinosyn A (MNXM82596; chebi:9230), C41H65NO10, charge 0, SMILES CC[C@H]1CCC[C@H](O[C@H]2CC[C@H](N(C)C)[C@@H](C)O2)[C@@H](C)C(=O)C2=C[C@@H]3[C@@H](C=C[C@@H]4C[C@@H](O[C@@H]5O[C@@H](C)[C@H](OC)[C@@H](OC)[C@H]5OC)C[C@@H]34)[C@@H]2CC(=O)O1
EC numbers: 2.4.1

The same reaction in each source database:
- MetaCyc RXN-13634: 2',3',4'-O-methyl-rhamnosyl tetracyclic spinosyn pseudoaglycone + dTDP-alpha-D-forosamine => spinosyn A + dTDP + H+
- ModelSEED rxn47377: dTDP-D-forosamine + (2R,3aS,5aR,5bS,9S,13S,14R,16aS,16bR)-9-ethyl-13-hydroxy-14-methyl-2-{[(3R,4R,5S,6S)-3,4,5-trimethoxy-6-methyloxan-2-yl]oxy}-1H,2H,3H,3aH,5aH,5bH,6H,7H,9H,10H,11H,12H,13H,14H,15H,16aH,16bH-as-indaceno[3,2-d]oxacyclododecane-7,15-dione = dTDP + Spinosyn A
